Adenylate cyclase [plasma membrane]
Signalling relations curated in SPIKE. Organism: Homo sapiens.
Adenylate cyclase [plasma membrane]

- Family with members: ADCY8, ADCY1, ADCY2, ADCY3, ADCY4, ADCY5, ADCY6, ADCY7, ADCY9